Pathway: gluconeogenesis
Organism: Desulfotalea psychrophila (strain LSv54 / DSM 12343)

Class: Carbohydrate biosynthesis

Member: Fructose-1,6-bisphosphatase class 3, gene fbp (DP1666), UniProt Q6AMN0, EC 3.1.3.11
  beta-D-fructose 1,6-bisphosphate + H2O = beta-D-fructose 6-phosphate + phosphate [RHEA:11064]
  Cofactors: Mn(2+)
  Evidence for the pathway: by sequence model
Member: Glucose-6-phosphate isomerase, gene pgi (DP0796), UniProt Q6AQ48, EC 5.3.1.9
  alpha-D-glucose 6-phosphate = beta-D-fructose 6-phosphate [RHEA:11816]
  Location: Cytoplasm
  Evidence for the pathway: by sequence model
